PTPRB (protein tyrosine phosphatase, receptor type, B)
Signalling relations curated in SPIKE. Organism: Homo sapiens.

- Downstream: PTPRB activates (+) CTNNB1. Extracted automatically from Kegg XML filespath:hsa04520
- Interacts with: PTPRB [PMID 15978577]; PTPRB [PMID 15978577]; CBL [PMID 19167335]; PDK1 [PMID 19167335]; ERBB2 [PMID 19167335]; CDH2 [PMID 19167335]; TEC [PMID 19167335]; TEK [PMID 19167335]; TPM3 [PMID 19167335]; EGFR [PMID 19167335]; PTN (IP) [PMID 16713569]; MAPK3 [PMID 19167335]; CTNNB1 [PMID 19167335]; MDK (IP) [PMID 16713569]; WAS [PMID 19167335]; GHR [PMID 12907755]; GRIN2B [PMID 19167335]